Type: synthetic organic, approved drug

Targets:
1. GABAA receptor α1 subunit [GABRA1] (allosteric modulator, positive, non-selective; pKi 8.3; human; PMID 8632757)
2. GABAA receptor α2 subunit [GABRA2] (allosteric modulator, positive, non-selective; pKi 8.3; human; PMID 8632757)
3. GABAA receptor α3 subunit [GABRA3] (allosteric modulator, positive, non-selective; pKi 7.8; human; PMID 8632757)
4. GABAA receptor α5 subunit [GABRA5] (allosteric modulator, positive, non-selective; pKi 8.3; human; PMID 8632757)

Ligand: flunitrazepam